Category: Asthma, Occupational
Organism: Homo sapiens
Source: DisGeNet, disease

Members (10):
- CDH17, HERC2, PLA2G4A, PRKCA, PRKD1, PTGS1, PTGS2, TENM3, TGFB1, TNF